D-xylo-Hex-5-ulosonic acid potassium salt (cpd30689) in ModelSEED biochemistry

Synonyms: 5-Keto-D-gluconic acid potassium salt

Formed in:
- D-xylo-Hex-5-ulosonic acid potassium salt [inside] <=> D-xylo-Hex-5-ulosonic acid potassium salt [outside] (rxn39220)